# arsR regulon

Organism: Bacillus subtilis 168
Source: SubtiWiki

transcription repressor (ArsR family)

Repressed targets (4):
Operon arsR-yqcK-arsB-arsC
  - arsR (BSU_25810), transcription repressor (ArsR family)
  - yqcK (BSU_25800), unknown
  - arsB (BSU_25790), arsenite exporter
  - arsC (BSU_25780), arsenate reductase

Regulator gene: transcriptional regulator (ArsR-arsenate); skin element
Function: regulation of As (III) efflux
Locus: BSU_25810
